A biosynthetic gene cluster
Organism: Streptomyces katrae (NCBI taxon 68223)
Biosynthetic class: ribosomal, RiPP
Locus: NZ_JNZY01000033.1, positions 2136-7545
Annotation: completeness unknown, quality questionable.

Genes, in cluster order
- IF09_RS45020 (WP_106975170.1): keywimysin-related RiPP
- IF09_RS0130345 (WP_037636388.1): lasso peptide isopeptide bond-forming cyclase. predicted role: biosynthetic; domains Asn_synthase
- IF09_RS0130350 (WP_030301136.1): lasso peptide biosynthesis PqqD family chaperone. predicted role: biosynthetic, additional; domains Stand_Alone_Lasso_RRE, PF05402
- IF09_RS0130355 (WP_030301138.1): lasso peptide biosynthesis B2 protein. predicted role: biosynthetic; domains PF13471
- IF09_RS0130360 (WP_078613549.1): ABC transporter ATP-binding protein. predicted role: transport

References: PMID 28244986

This cluster makes citrulassin D (MIBiG BGC0001550).

Compounds
- citrulassin D